# protein mono-ADP-ribosyltransferase 9
KEGG ortholog K15260
Symbol: PARP9
EC: 2.4.2.-

[Functional classification]
* KEGG Orthology (KO) > Not Included in Pathway or Brite > Unclassified: metabolism > Enzymes with EC numbers

[Genes in model organisms]
* Homo sapiens (human): PARP9
* Mus musculus (house mouse): Parp9
* Rattus norvegicus (rat): Parp9
* Danio rerio (zebrafish): parp9

[Cross-references]
* GO: 1990404

[References]
* Yan Q et al. BAL1 and its partner E3 ligase, BBAP, link Poly(ADP-ribose) activation, ubiquitylation, and double-strand DNA repair independent of ATM, MDC1, and RNF8. Mol Cell Biol 33:845-57 (2013) doi:10.1128/MCB.00990-12
